Category: B7
Organism: Homo sapiens
Source: ICELLNET, subfamily

Members (16):
1. BTLA, CD274, CD28, CD80, CD86, CTLA4, HHLA2, ICOS, ICOSLG, KIR3DL3, NCR3, NCR3LG1, PDCD1, PDCD1LG2, TMIGD2, VTCN1